Amino acid adenylation domain protein

Organism: not recorded

Subunits
Amino acid adenylation domain protein (Amir_4589, UniProt C6WLM9)
Amino acid adenylation domain protein (Amir_4588, UniProt C6WLM8)
MbtH domain protein (Amir_3579, UniProt C6WB00)

Reactions catalysed
3 L-4-Hydroxyphenylglycine + 5 Adenosine triphosphate + L-Arginine + L-Serine + Water <=> 5 Adenosine monophosphate + 5 Pyrophosphate + Nocardicin G + L-4-Hydroxyphenylglycyl-L-arginine